Pathway figure: Identification of key genes of the SA pathway involved in the biosynthesis of aromatic byproducts QA and DHS from SA as determined by global transcriptomic analysis in E
Paper: Shikimic Acid Production in Escherichia coli: From Classical Metabolic Engineering Strategies to Omics Applied to Improve Its Production. Juan Andrés Martínez, et al. Front Bioeng Biotechnol. 2015;3:145. PMC4585142, F4

Caption: Identification of key genes of the SA pathway involved in the biosynthesis of aromatic byproducts QA and DHS from SA as determined by global transcriptomic analysis in E. coli W3110.shik1. Overexpression of ydiB, aroD, and ydiN genes allowed proposing that under carbon limiting growth conditions, SA is intracellularly accumulated as consequence of an inefficient export to periplasmic space or as consequence of its back transport to the cytoplasm as consequence of extracellular accumulation. YdiN, a putative transporter coded by ydiN was proposed to be involved in SA back import. Backflow of SA to DHS was possibly catalyzed by YdiB, whereas synthesis of DHQ from DHS was performed by AroD enzyme and finally, YdiB performed synthesis of QA from DHQ. Adapted from Johansson and Lidén ().
